A logical model


Species
- HSC_quiescence: symbol HSC_proliferation; levels 0-2
- HSC_migration: levels 0-1
- PMF: levels 0-1
- TPO: levels 0-1; fixed
- lTLR: levels 0-1; fixed. Because recent studies implicate Toll-like receptors (TLRs) in the pathogenesis of fibrosis, we sought to investigate the in vitro and in vivo role and mechanism of TLR4-mediated fibroblast responses in fibrogenesis.  https://www.ncbi.nlm.nih.gov/pmc/articles/PMC3538029/
- TLRs_M: symbol TLRs4_M; levels 0-1
- TGFb_MK: levels 0-1. TLR4 activation with LPS increased the suppressive effect of DF-MSCs by enhancing their TGF-β production but abrogated that of DP-MSCs by inhibiting their TGF-β production and IDO-1 expression. These contrasting effects were suggested to be correlated with the higher expression of TLR3 and TLR4 in DP-MSCs compared with DF-MSCs. Additionally, activation of TLR3 with Poly(I:C) enhanced the suppressive functions of T-MSCs against Th17 differentiation by increasing programmed death ligand-1 (PD-L1) expression (95).  https://www.ncbi.nlm.nih.gov/pmc/articles/PMC5407987/   Because recent studies imp
- ERK_M: levels 0-1
- PI3KAkt_M: levels 0-1
- NfkB_M: levels 0-1
- FoxO3a_M: levels 0-1
- GSK3B_M: levels 0-1
- ROS_M: levels 0-1
- Bcatenin_M: levels 0-1
- VCAM1_M: levels 0-1
- VLA4_H: levels 0-1
- CXCL12_M: levels 0-1. obstructing of CXCr4-CXCL12 axis leads to HSc proliferation (naumann et al., 2010)  https://www.ncbi.nlm.nih.gov/pmc/articles/PMC4827072/
- CXCR4_H: levels 0-1
- PI3KAkt_H: levels 0-2
- NfkB_H: levels 0-2
- FoxO3a_H: levels 0-1
- GSK3B_H: levels 0-1
- ROS_H: levels 0-1
- ERK_H: levels 0-1. ERK activates NfkB in HSC https://www.nature.com/articles/s41467-020-14478-8
- Bcatenin_H: levels 0-1
- TLRs_H: symbol TLRs4_H; levels 0-1
- JAK_H: levels 0-2
- STAT_H: levels 0-2
- SOCS_H: levels 0-1
- VLA4_MK: levels 0-1
- TLRs4_MK: levels 0-1
- JAK_MK: levels 0-2
- STAT_MK: levels 0-2
- SOCS_MK: levels 0-1
- PI3KAkt_MK: levels 0-2
- NfkB_H: symbol NfkB_MK; levels 0-2
- PF4_MK: levels 0-1
- IL1: levels 0-1
- IL6: levels 0-1
- GCSF: levels 0-1

Logical rules
- HSC_quiescence: level 2 if PI3KAkt_H:2; level 1 if PI3KAkt_H:1; otherwise 0
   inputs: PI3KAkt_H (regulates)
- HSC_migration: level 1 if (PI3KAkt_H and (not CXCL12_M or not CXCR4_H)) or (PI3KAkt_H and (not VCAM1_M or not VLA4_H)); otherwise 0
   inputs: CXCL12_M (inhibits), PI3KAkt_H (activates), CXCR4_H (inhibits), VLA4_H (inhibits), VCAM1_M (inhibits)
- PMF: level 1 if HSC_migration and TGFb_MK and HSC_proliferation; otherwise 0
   inputs: TGFb_MK (activates), HSC_quiescence (activates), HSC_migration (activates)
- TLRs_M: level 1 if lTLR; otherwise 0
   inputs: lTLR (activates)
- TGFb_MK: level 1 if PI3KAkt_MK:2 and TLRs4_MK; otherwise 0
   inputs: TLRs4_MK (activates), PI3KAkt_MK (regulates)
- ERK_M: level 1 if not FoxO3a_M and (ROS_M or TLRs4_M or PF4_MK); otherwise 0
   inputs: PF4_MK (activates), TLRs_M (activates), ROS_M (activates), FoxO3a_M (inhibits)
- PI3KAkt_M: level 1 if TLRs4_M or ROS_M or TGFb_MK; otherwise 0
   inputs: TGFb_MK (activates), TLRs_M (activates), ROS_M (activates)
- NfkB_M: level 1 if ROS_M or PI3KAkt_M or ERK_M or TLRs4_M; otherwise 0
   inputs: TLRs_M (activates), ROS_M (activates), PI3KAkt_M (activates), ERK_M (activates)
- FoxO3a_M: level 1 if (Bcatenin_M or ROS_M) and not PI3KAkt_M; otherwise 0
   inputs: ROS_M (activates), Bcatenin_M (activates), PI3KAkt_M (inhibits)
- GSK3B_M: level 1 if not PI3KAkt_M; otherwise 0
   inputs: PI3KAkt_M (inhibits)
- ROS_M: level 1 if IL1 or TLRs4_M or not FoxO3a_M; otherwise 0
   inputs: TLRs_M (activates), FoxO3a_M (inhibits), IL1 (activates)
- Bcatenin_M: level 1 if not GSK3B_M; otherwise 0
   inputs: GSK3B_M (inhibits)
- VCAM1_M: level 1 if not Bcatenin_M or NfkB_M or PI3KAkt_M or not TGFb_MK; otherwise 0
   inputs: TGFb_MK (inhibits), Bcatenin_M (inhibits), PI3KAkt_M (activates), NfkB_M (activates)
- VLA4_H: level 1 if VCAM1_M and CXCR4_H; otherwise 0
   inputs: CXCR4_H (activates), VCAM1_M (activates)
- CXCL12_M: level 1 if not TGFb_MK or not Bcatenin_M; otherwise 0
   inputs: TGFb_MK (inhibits), Bcatenin_M (inhibits)
- CXCR4_H: level 1 if CXCL12_M and not GCSF; otherwise 0
   inputs: CXCL12_M (activates), GCSF (inhibits)
- PI3KAkt_H: level 2 if (CXCR4_H or ROS_H or TLRs4_H or VLA4_H or TGFb_MK) and STAT_H:2; level 1 if (CXCR4_H or ROS_H or TLRs4_H or VLA4_H or TGFb_MK) and STAT_H:1; otherwise 0
   inputs: STAT_H (regulates), TGFb_MK (activates), TLRs_H (activates), ROS_H (activates), CXCR4_H (activates), VLA4_H (activates)
- NfkB_H: level 2 if PI3KAkt_H:2; level 1 if (ROS_H and not PI3KAkt_H:2) or (ERK_H and not PI3KAkt_H:2) or (TLRs4_H and not PI3KAkt_H:2); otherwise 0
   inputs: ERK_H (activates), TLRs_H (activates), PI3KAkt_H (regulates), ROS_H (activates)
- FoxO3a_H: level 1 if (Bcatenin_H or ROS_H) and not PI3KAkt_H; otherwise 0
   inputs: PI3KAkt_H (inhibits), Bcatenin_H (activates), ROS_H (activates)
- GSK3B_H: level 1 if not PI3KAkt_H:2; otherwise 0
   inputs: PI3KAkt_H (regulates)
- ROS_H: level 1 if not FoxO3a_H or IL1 or TLRs4_H; otherwise 0
   inputs: TLRs_H (activates), IL1 (activates), FoxO3a_H (inhibits)
- ERK_H: level 1 if ((CXCR4_H and PI3KAkt_H) or ROS_H or VLA4_H or PF4_MK) and not (FoxO3a_H or GSK3B_H); otherwise 0
   inputs: PF4_MK (activates), PI3KAkt_H (activates), ROS_H (activates), CXCR4_H (activates), GSK3B_H (inhibits), VLA4_H (activates), FoxO3a_H (inhibits)
- Bcatenin_H: level 1 if not GSK3B_H; otherwise 0
   inputs: GSK3B_H (inhibits)
- TLRs_H: level 1 if lTLR; otherwise 0
   inputs: lTLR (activates)
- JAK_H: level 2 if TPO and IL6 and not SOCS_H; level 1 if (IL6 and not TPO and not SOCS_H) or (TPO and not IL6 and not SOCS_H) or (not IL6 and not TPO and not SOCS_H); otherwise 0
   inputs: TPO (activates), IL6 (activates), SOCS_H (inhibits)
- STAT_H: level 2 if JAK_H:2; level 1 if JAK_H:1; otherwise 0
   inputs: JAK_H (regulates)
- SOCS_H: level 1 if STAT_H; otherwise 0
   inputs: STAT_H (activates)
- VLA4_MK: level 1 if VCAM1_M; otherwise 0
   inputs: VCAM1_M (activates)
- TLRs4_MK: level 1 if lTLR; otherwise 0
   inputs: lTLR (activates)
- JAK_MK: level 2 if TPO and IL6 and not SOCS_MK; level 1 if (IL6 and not TPO and not SOCS_MK) or (TPO and not IL6 and not SOCS_MK) or (not IL6 and not TPO and not SOCS_MK); otherwise 0
   inputs: TPO (activates), IL6 (activates), SOCS_MK (inhibits)
- STAT_MK: level 2 if JAK_MK:2; level 1 if JAK_MK:1; otherwise 0
   inputs: JAK_MK (regulates)
- SOCS_MK: level 1 if STAT_MK; otherwise 0
   inputs: STAT_MK (activates)
- PI3KAkt_MK: level 2 if STAT_MK:2; level 1 if (VLA4_MK and not STAT_MK) or (STAT_MK:1 and not VLA4_MK); level 2 if active inputs are exactly {STAT_MK (threshold 1), VLA4_MK}; otherwise 0
   inputs: STAT_MK (regulates), VLA4_MK (activates)
- NfkB_H (NfkB_MK): level 2 if TLRs4_MK and PI3KAkt_MK; level 1 if (TLRs4_MK and not PI3KAkt_MK) or (PI3KAkt_MK and not TLRs4_MK); otherwise 0
   inputs: TLRs4_MK (activates), PI3KAkt_MK (activates)
- PF4_MK: level 1 if TLRs4_MK; otherwise 0
   inputs: TLRs4_MK (activates)
- IL1: level 1 if ROS_H or ROS_M or NfkB_M or NfkB_H; otherwise 0
   inputs: ROS_M (activates), ROS_H (activates), NfkB_H (activates), NfkB_M (activates)
- IL6: level 1 if NfkB_M or NfkB_MK or NfkB_H or PF4_MK; otherwise 0
   inputs: PF4_MK (activates), NfkB_H (NfkB_MK) (activates), NfkB_H (activates), NfkB_M (activates)
- GCSF: level 1 if lTLR; otherwise 0
   inputs: lTLR (activates)

This is HSC_MSC_MK_FINAL (GINsim logical model, repository sybila/biodivine-boolean-models).



IL-1 induces the rapid activation of the latent transcription factor nuclear factor κB (NF-κB) (3, 30, 31). 

https://www.ncbi.nlm.nih.gov/pmc/articles/PMC84278/


Differential spatial expression of the chemokine CXCL4/platelet factor-4 marks the progression of fibrosis.
The absence of hematopoietic CXCL4 ameliorates the MPN phenotype and reduces stromal cell activation and BM fibrosis.

https://ashpublications.org/blood/article/136/18/2051/461599/Increased-CXCL4-expression-in-hematopoietic-cells